Organism: Bacteroides fragilis (strain YCH46)

Sub-pathway: UDP from UMP (UMPK route)
Step 1 of 1: Uridylate kinase, gene pyrH (BF0697), UniProt Q64YI2, EC 2.7.4.22
  UMP + ATP = UDP + ADP [RHEA:24400]
  Regulation: Inhibited by UTP.
  Location: Cytoplasm
  Evidence for the pathway: by sequence model

Sub-pathway: CTP from UDP
Step 2 of 2: CTP synthase, gene pyrG (BF2602), UniProt Q64T27, EC 6.3.4.2
  UTP + L-glutamine + ATP + H2O = CTP + L-glutamate + ADP + phosphate + 2 H(+) [RHEA:26426]
  L-glutamine + H2O = L-glutamate + NH4(+) [RHEA:15889]
  UTP + NH4(+) + ATP = CTP + ADP + phosphate + 2 H(+) [RHEA:16597]
  Regulation: Allosterically activated by GTP, when glutamine is the substrate; GTP has no effect on the reaction when ammonia is the substrate. The allosteric effector GTP functions by stabilizing the protein conformation that binds the tetrahedral intermediate(s) formed during glutamine hydrolysis. Inhibited by the product CTP, via allosteric rather than competitive inhibition.
  Function: Catalyzes the ATP-dependent amination of UTP to CTP with either L-glutamine or ammonia as the source of nitrogen. Regulates intracellular CTP levels through interactions with the four ribonucleotide triphosphates.
  Evidence for the pathway: by sequence model

Pathway: CTP biosynthesis via de novo pathway (pyrimidine metabolism) in Bacteroides fragilis (strain YCH46).
